PMCH (pro-melanin-concentrating hormone)
Signalling relations curated in SPIKE. Organism: Homo sapiens.

Interacts with: CPE (IP) [PMID 16189514]; NPY (IP) [PMID 16189514]